RHEA:44376: a 1-acyl-sn-glycero-3-phosphocholine(in) + Na(+)(in) = a 1-acyl-sn-glycero-3-phosphocholine(out) + Na(+)(out)

Left side:
- a 1-acyl-sn-glycero-3-phosphocholine [1-O-acyl-sn-glycero-3-phosphocholine] (inside): CHEBI:58168; formula C9H19NO7PR, charge 0; SMILES [1*]C(=O)OC[C@@H](O)COP(=O)([O-])OCC[N+](C)(C)C
- Na(+) [sodium(1+)] (inside): CHEBI:29101; formula Na, charge 1; SMILES [Na+]
Right side:
- a 1-acyl-sn-glycero-3-phosphocholine [1-O-acyl-sn-glycero-3-phosphocholine] (outside): CHEBI:58168; formula C9H19NO7PR, charge 0; SMILES [1*]C(=O)OC[C@@H](O)COP(=O)([O-])OCC[N+](C)(C)C
- Na(+) [sodium(1+)] (outside): CHEBI:29101; formula Na, charge 1; SMILES [Na+]
Reaction SMILES (left to right): [1*]C(=O)OC[C@@H](O)COP(=O)([O-])OCC[N+](C)(C)C.[Na+]>>[1*]C(=O)OC[C@@H](O)COP(=O)([O-])OCC[N+](C)(C)C.[Na+]
Status: approved, transport across a membrane, chemically balanced.
General form of 3 reaction(s):
- 1-(9Z-octadecenoyl)-sn-glycero-3-phosphocholine(in) + Na(+)(in) = 1-(9Z-octadecenoyl)-sn-glycero-3-phosphocholine(out) + Na(+)(out) (RHEA:43856)
- 1-(4Z,7Z,10Z,13Z,16Z,19Z-docosahexaenoyl)-sn-glycero-3-phosphocholine(in) + Na(+)(in) = 1-(4Z,7Z,10Z,13Z,16Z,19Z-docosahexaenoyl)-sn-glycero-3-phosphocholine(out) + Na(+)(out) (RHEA:43860)
- 1-hexadecanoyl-sn-glycero-3-phosphocholine(in) + Na(+)(in) = 1-hexadecanoyl-sn-glycero-3-phosphocholine(out) + Na(+)(out) (RHEA:43864)

Enzymes curated in Swiss-Prot (6 proteins, 5 organisms):
- Homo sapiens (Human): MFSD2A, Sodium-dependent lysophosphatidylcholine symporter 1 (Q8NA29; experimental; PMID:24828040)
- Mus musculus (Mouse): Mfsd2a, Sodium-dependent lysophosphatidylcholine symporter 1 (Q9DA75; experimental; PMID:24828040)
- Danio rerio (Zebrafish) (Brachydanio rerio): mfsd2aa, Sodium-dependent lysophosphatidylcholine symporter 1-A (Q5U3U7; by similarity); mfsd2ab, Sodium-dependent lysophosphatidylcholine symporter 1-B (Q6DEJ6; by similarity)
- Gallus gallus (Chicken): MFSD2A, Sodium-dependent lysophosphatidylcholine symporter 1 (F1NCD6; by similarity)
- Xenopus tropicalis (Western clawed frog) (Silurana tropicalis): mfsd2a, Sodium-dependent lysophosphatidylcholine symporter 1 (Q0IHM1; by similarity)

Literature: PMID:24828044
